MNXR167910: RXN-12430.c

Reaction: hexadecanoate (MNXM108) + 2-(9Z,12Z-octadecadienoyl)-sn-glycero-3-phosphocholine (MNXM150585) + H(+) (MNXM1) = 1-hexadecanoyl-2-(9Z,12Z-octadecadienoyl)-sn-glycero-3-phosphocholine (MNXM1107143) + H2O (WATER)
Mass and charge balanced.
Compounds:
- hexadecanoate (MNXM108; chebi:7896), C16H31O2, charge -1, SMILES CCCCCCCCCCCCCCCC(=O)[O-]
- 2-(9Z,12Z-octadecadienoyl)-sn-glycero-3-phosphocholine (MNXM150585; chebi:76084), C26H50NO7P, charge 0, SMILES CCCCC/C=C\C/C=C\CCCCCCCC(=O)O[C@H](CO)COP(=O)([O-])OCC[N+](C)(C)C
- H(+) (MNXM1; mnx:PROTON), H, charge 1, SMILES [H+]
- 1-hexadecanoyl-2-(9Z,12Z-octadecadienoyl)-sn-glycero-3-phosphocholine (MNXM1107143; chebi:73002), C42H80NO8P, charge 0, SMILES CCCCC/C=C\C/C=C\CCCCCCCC(=O)O[C@H](COC(=O)CCCCCCCCCCCCCCC)COP(=O)([O-])OCC[N+](C)(C)C
- H2O (WATER; mnx:WATER), H2O, charge 0, SMILES [H]O[H]
EC numbers: 3.1.1.32 (phospholipase A1)

The same reaction in each source database:
- Rhea 40971: 1-hexadecanoyl-2-(9Z,12Z-octadecadienoyl)-sn-glycero-3-phosphocholine + H2O = 2-(9Z,12Z-octadecadienoyl)-sn-glycero-3-phosphocholine + hexadecanoate + H(+)
- ModelSEED rxn20585 (RXN-12430.c): H2O + 1-16:0-2-18:2-phosphatidylcholine = H+ + Palmitate + 1-(9Z,12Z-octadecadienoyl)-sn-glycero-3-phosphocholine
